Pathway figure: Trichuris suis soluble products induce Rab7b expression and limit TLR4 responses in human dendritic cells
Paper: Trichuris suis soluble products induce Rab7b expression and limit TLR4 responses in human dendritic cells. EJ Klaver, et al. Genes Immun. 2015 Sep;16(6):378-387. PMC6382076, F1
Candidate Homo sapiens genes, from OCR of the figure and alias matching: IFNAR1, TLR4, IFNAR2, IRAK1, IRAK2, TRAF6, IRAK4, TRAF3, TANK, STAT2, STAT1, TBK1, IRF9, IRF3, TNF, TGFBR2, SMAD4, RELA, IRF8, GBP2, IFIT2, IFIT3, IFITM2, IFITM3, MX2, OASL, CCL2, MT2A, MYC, CSF2, ATF3, MMP9, FADD, TRADD, HLA-G, HLA-A, TGFBI, TP53, FABP4, TRIP6, NOD2, MAPKAPK3, MAL, MYD88, TYK2, JAK1

Caption: T. suis SPs suppress the TLR4 signalling pathways. (a) The TLR4 signalling pathway consists of the MyD88- and the TRIF-dependent signalling pathways. In the TRIF-dependent pathway, TRIF and TRAM signal via IRF3 resulting in the induction of type I IFNs. In turn, these interact with IFN receptors to induce IFN-dependent gene expression. In MyD88 signalling, Mal and MyD88 induce IRAK phosphorylation and TAK1 signalling, after which the pathway splits into the NF-κB and the MAPK pathway. Both these MyD88-dependent pathways contribute to the production of proinflammatory cytokines. (b–f) TLR4 pathway analyses of DCs stimulated with LPS vs T. suis SPs+LPS for 24 h. The data shown include all genes in the pathways indicated that are significantly suppressed by T. suis pretreatment. The data are presented as heat maps, with high expression in red and low expression in blue. The reactome IFN α/β signalling pathway (b), NTHI pathway (c), biocarta RelA pathway (d), PID AP1 pathway (e) and reactome-activated TAK1-mediated p38 MAPK pathway (f) are shown.
